(R)-1-phenylethylamine + NAD(+) + H2O = acetophenone + NH4(+) + NADH + H(+)
Rhea reaction RHEA:76867

Left side:
- (R)-1-phenylethylamine [(1R)-1-phenylethanaminium]: CHEBI:141112; formula C8H12N, charge 1; SMILES C[C@@H]([NH3+])c1ccccc1
- NAD(+) [NAD(1−)]: CHEBI:57540; formula C21H26N7O14P2, charge -1; SMILES NC(=O)c1ccc[n+]([C@@H]2O[C@H](COP(=O)([O-])OP(=O)([O-])OC[C@H]3O[C@@H](n4cnc5c(N)ncnc54)[C@H](O)[C@@H]3O)[C@@H](O)[C@H]2O)c1
- H2O [water]: CHEBI:15377; formula H2O, charge 0; SMILES O
Right side:
- acetophenone: CHEBI:27632; formula C8H8O, charge 0; SMILES CC(=O)c1ccccc1
- NH4(+) [ammonium]: CHEBI:28938; formula H4N, charge 1; SMILES [NH4+]
- NADH [NADH(2−)]: CHEBI:57945; formula C21H27N7O14P2, charge -2; SMILES NC(=O)C1=CN([C@@H]2O[C@H](COP(=O)([O-])OP(=O)([O-])OC[C@H]3O[C@@H](n4cnc5c(N)ncnc54)[C@H](O)[C@@H]3O)[C@@H](O)[C@H]2O)C=CC1
- H(+) [hydron]: CHEBI:15378; formula H, charge 1; SMILES [H+]
Reaction SMILES (left to right): C[C@@H]([NH3+])C1=CC=CC=C1.NC(=O)C1=CC=C[N+]([C@@H]2O[C@H](COP(=O)([O-])OP(=O)([O-])OC[C@H]3O[C@@H](N4C=NC5=C4N=CN=C5N)[C@H](O)[C@@H]3O)[C@@H](O)[C@H]2O)=C1.[H]O[H]>>CC(=O)C1=CC=CC=C1.[H][N+]([H])([H])[H].NC(=O)C1=CN([C@@H]2O[C@H](COP(=O)([O-])OP(=O)([O-])OC[C@H]3O[C@@H](N4C=NC5=C4N=CN=C5N)[C@H](O)[C@@H]3O)[C@@H](O)[C@H]2O)C=CC1.[H+]
Status: approved, chemically balanced.
Comment: Published in: Itoh, N., Yachi, C. and Kudome, T. Determining a novel NAD+-dependent amine dehydrogenase with a broad substrate range from Streptomyces virginiae IFO 12827: purification and characterization. Journal of Molecular Catalysis B: Enzymatic 10 (2000) 281–290. DOI:10.1016/S1381-1177(00)00111-9

Enzymes curated in Swiss-Prot (1 proteins, 1 organisms):
- Streptomyces virginiae (Streptomyces cinnamonensis): ADK75_29445, Amine dehydrogenase (A0A0L8M630; experimental)
